Equation: (9Z,12Z)-octadecadienoate + O2 = (9S)-hydroperoxy-(10E,12Z)-octadecadienoate
Left side:
- (9Z,12Z)-octadecadienoate [linoleate]: CHEBI:30245; formula C18H31O2, charge -1; SMILES CCCCC/C=C\C/C=C\CCCCCCCC(=O)[O-]
- O2 [dioxygen]: CHEBI:15379; formula O2, charge 0; SMILES O=O
Right side:
- (9S)-hydroperoxy-(10E,12Z)-octadecadienoate [9(S)-HPODE(1−)]: CHEBI:60955; formula C18H31O4, charge -1; SMILES CCCCC/C=C\C=C\[C@H](CCCCCCCC(=O)[O-])OO
Reaction SMILES (left to right): CCCCC/C=C\C/C=C\CCCCCCCC(=O)[O-].O=O>>CCCCC/C=C\C=C\[C@H](CCCCCCCC(=O)[O-])OO
Status: approved, chemically balanced.
Specific form of: (9Z,12Z)-octadecadienoate + O2 = 9-hydroperoxy-(10E,12Z)-octadecadienoate (RHEA:63316)

Enzymes curated in Swiss-Prot (31 proteins, 14 organisms):
- Arabidopsis thaliana (Mouse-ear cress): LOX1 (Q06327; physiological direction left-to-right; experimental; PMID:18949503); LOX5 (Q9LUW0; physiological direction left-to-right; experimental; PMID:18949503)
- Colletotrichum gloeosporioides (strain Cg-14) (Anthracnose fungus) (Glomerella cingulata): CGLO_15145 (T0JRM4; experimental; PMID:26113537)
- Mus musculus (Mouse): Alox8 (O35936; physiological direction left-to-right; experimental; PMID:15558016, PMID:9305900, PMID:27435673)
- Nakataea oryzae (Rice stem rot fungus) (Magnaporthe salvinii): (P0CT92; experimental; PMID:23233731)
- Pseudomonas aeruginosa: lox (Q8RNT4; experimental; PMID:15028873, PMID:15803390)
- Pyricularia oryzae (strain 70-15 / ATCC MYA-4617 / FGSC 8958) (Rice blast fungus) (Magnaporthe oryzae): MGG_08499 (G4NAP4; experimental; PMID:26264916)
- Solanum tuberosum (Potato): LOX1.7 (O22507); LOX1.8 (O22508); LOX1.2 (O24379; experimental; PMID:8702864); LOX1.1 (P37831); LOX1.6 (Q41238; experimental; PMID:19037675, PMID:8029354); LOX1.3 (Q43189); LOX1.4 (Q43190); LOX1.5 (Q43191)
- Glycine max (Soybean) (Glycine hispida): LOX1.3 (P09186); LOX1.2 (P09439); LOX1.4 (P24095); LOX1.5 (P38417)
- Hordeum vulgare (Barley): LOX1.1 (P29114)
- Lens culinaris (Lentil) (Cicer lens): LOX1.1 (P38414)
- Oryza sativa subsp. japonica (Rice): LOX1.1 (P29250); Os03g0700700 (Q53RB0); Os03g0699700 (Q76I22); Os03g0700400 (Q7G794)
- Phaseolus vulgaris (Kidney bean) (French bean): LOXA (P27480); (P27481)
- Pisum sativum (Garden pea) (Lathyrus oleraceus): LOX1.3 (P09918); LOX1.2 (P14856)
- Solanum lycopersicum (Tomato) (Lycopersicon esculentum): LOX1.1 (P38415); LOX1.2 (P38416)

Literature: PMID:18949503, PMID:8029354, PMID:17369372, PMID:19037675, PMID:23233731, PMID:8702864, PMID:18795358, PMID:26264916, PMID:9305900

Enzyme classification: EC 1.13.11.58, linoleate 9S-lipoxygenase
Gene Ontology function: GO:1990136 linoleate 9S-lipoxygenase activity
Cross-references: MetaCyc RXN-8495; KEGG R07057
Rhea entry RHEA:30291.
